Organism: Homo sapiens

Regulation collected from pathway and interaction resources:
INHBA+INHBB complex acts on [this complex] [CellChatDB, CellPhoneDB, ICELLNET; PMID 22991378, 2457849, 8622651, 8721982]
GDF1 (Embryonic growth/differentiation factor 1) acts on [this complex] [ICELLNET; PMID 22710174, 27481709]
GDF11 (Growth/differentiation factor 11) acts on [this complex] [CellPhoneDB, ICELLNET; PMID 22710174, 27481709]
GDF3 (Growth/differentiation factor 3) acts on [this complex] [ICELLNET; PMID 22710174, 27481709]
INHBA (Inhibin beta A chain) activates [this complex] [CellChatDB, ICELLNET, KEGG-MEDICUS; PMID 8622651, 8721982]
INHBB (Inhibin beta B chain) acts on [this complex] [CellChatDB, ICELLNET; PMID 8622651, 8721982]
GDF10 (Growth/differentiation factor 10) acts on [this complex] [CellChatDB, Cellinker; PMID 27252362]
MSTN (Growth/differentiation factor 8) acts on [this complex] [CellChatDB, CellPhoneDB; PMID 27733450]
NODAL (Nodal homolog) activates [this complex] [ICELLNET, KEGG-MEDICUS; PMID 17878607]
Signalling regulators without a cited paper, each inhibits [this complex]: BAMBI [CellChatDB-cofactors]
Signalling regulators without a cited paper, each acts on [this complex]: INHA, INHA+INHBA, INHA+INHBB [CellPhoneDB]; INHBC, INHBE [CellChatDB]

Intercellular roles and location: cell surface, extracellular, intracellular, plasma membrane, plasma membrane transmembrane, receptor, transmembrane

Target: ACVR1B+ACVR2A
Identifier: complex of P27037_P36896